EC 1.14.13.39: nitric-oxide synthase (NADPH) (BRENDA) (part 11 of 15)
Reaction: 2 L-arginine + 2 NADPH + 2 H+ + 2 O2 = 2 Nomega-hydroxy-L-arginine + 2 NADP+ + 2 H2O

Source tissue (continued):
- brain (hypothalamic paraventricular nucleus and tanycytes); Rattus norvegicus [Hristov 2019]
- brain (isoform I); Homo sapiens, Rattus norvegicus, Sus scrofa [Foerstermann 1994]
- brain (nNOS); Rattus norvegicus [Tiso 2007]
- brain (nNOS is the predominant isozyme in brain); Rattus norvegicus [Kim 2008]
- brain (neuronal enzyme); Homo sapiens, Rattus norvegicus [Marchal 2005]
- brain (visual cortex, use of the NADPH-d histochemistry technique to evaluate the expression of NOS across the nervous system); Rattus norvegicus [Freire 2020]
- brain stem; Holothuria arguinensis, Rattus norvegicus [Marquet 2020, Seckler 2020]
- brain stem (cerebrum shows higher activity than cerebellum); Rattus norvegicus, Bos taurus [Ohshima 1992]
- buccal epithelium (high expression); Stramonita haemastoma [Cioni 2012]
- buccal nerve; Holothuria arguinensis [Marquet 2020]
- bud (main nervous structures (buccal nerve and nerve plate) in the bud of the tentacle); Holothuria arguinensis [Marquet 2020]
- central nervous system; Aplysia californica, Triatoma infestans, Helix pomatia, Lymnaea stagnalis, Holothuria arguinensis [Bodnarova 2005, Settembrini 2007, Nacsa 2015, Marquet 2020]
- central nervous system (the localization of NADPH-diaphorase and NO synthase is identical in the snail nervous system); Helix pomatia, Lymnaea stagnalis [Nacsa 2015]
- cerebellum; Homo sapiens, Rattus norvegicus, Sus scrofa, Bos taurus, Mus musculus [Klatt 1992a, Schmidt 1992, Bush 1992, White 1992, Klatt 1992b, Hiki 1992, Ohshima 1992, Mayer 1990, Campos 1995, Sheng 1996, Reif 1995, Langnaese 2007, Seckler 2020]
- cerebellum (nNOS); Oreochromis mossambicus x niloticus [Wang 2007a]
- cerebral cortex; Felis catus, Mus musculus, Rattus norvegicus [Cote 1996, Langnaese 2007, Serfozo 2008]
- cerebrum; Rattus norvegicus, Bos taurus [Ohshima 1992, Mittal 1994]
- cerebrum (nNOS); Oreochromis mossambicus x niloticus [Wang 2007a]
- cervical carcinoma cell (cell line ME-180, constitutive expression); Homo sapiens [Werner-Felmayer 1993]
- CHO cell; Cricetulus griseus [Ishii 2006]
- chondrocyte; Homo sapiens [Foerstermann 1994]
- chondrocyte (iNOS is more frequently expressed in osteoarthritic than in normal chondrocytes, iNOS expression and activity in osteoarthritic chondrocytes is sub-maximal); Homo sapiens [Rosa 2008]
- chondrocyte (nNOS is more frequently expressed in normal than in osteoarthritic chondrocytes); Homo sapiens [Rosa 2008]
- claustrum (two populations of NADPH diaphorase-positive neurons exist in the human claustrustrum. One is comprised of large and medium cells consistent with a projection neuron phenotype, the other is represented by small cells resembling the interneuron phenotype as defined by previous Golgi impregnation studies. NADPH diaphorase-reactive neurons are heterogenously distributed throughout the claustrum); Homo sapiens [Hinova-Palova 2014]
- colon (iNOS); Mus musculus [Krieglstein 2007]
- corpus striatum; Mus musculus, Rattus norvegicus [Langnaese 2007]
- dendritic cell (bone marrow-derived); Mus musculus [Huang 2008]
- dental papilla (dental papilla cells (DPCs) are mesenchymal cells that are surrounded by the enamel organ during tooth development); Rattus norvegicus [Yan 2021]
- dermal microvascular endothelial cell; Homo sapiens [Mikula 2009]
- detrusor; Ovis aries [Garcia-Pascual 1996]
- deutocerebrum (mainly in the lateral soma rind, surrounding the sensory glomeruli, partially in association with the antennal mechanosensory and motor neuropil); Triatoma infestans [Settembrini 2007]
- diencephalon (nNOS); Oreochromis mossambicus x niloticus [Wang 2007a]
- DLD-1 cell; Homo sapiens [Foerstermann 1994]
- endothelial cell; Homo sapiens, Mus musculus [Schmidt 2008, Jin 2009, Dooley 2008]
- endothelial cell (NOS3); Mammalia [Wu 2009]
- endothelial cell (human umbilical vein endothelial cells); Homo sapiens [Chennoufi 2019]
- endothelium; Homo sapiens, Mus musculus, Rattus norvegicus, Bos taurus [Leber 1999, Xia 1998, Reif 1995, Presta 1997, Golser 2003, Ghosh 2006, Ilagan 2008, Guerby 2021]
- endothelium (aorta, cell culture); Mus musculus, Bos taurus [Hecker 1991]
- endothelium (comparison of endothelial and neuronal isoform); Bos taurus [Ingledew 2005]
- endothelium (constitutive, from pulmonary artery); Bos taurus [Wolff 1994]
- endothelium (eNOS, endothelial cells of blood vessels); Oreochromis mossambicus x niloticus [Wang 2007a]
- endothelium (endothelial enzyme); Homo sapiens, Rattus norvegicus [Marchal 2005]
- endothelium (isoform III); Mus musculus, Homo sapiens, Rattus norvegicus, Sus scrofa, Bos taurus [Foerstermann 1994, Wever 1997]
- endothelium (liver, lung, adrenal glandcolon, isoform II); Mus musculus, Homo sapiens, Rattus norvegicus [Foerstermann 1994]
- endothelium (lung, uterus, stomach); Homo sapiens, Rattus norvegicus, Sus scrofa [Foerstermann 1994]
- endothelium (specific isozyme eNOS); Homo sapiens [Fish 2005]
- endothelium (umbilical vein cells); Homo sapiens [Reif 1995]
- endothelium (vascular, constitutive expression of the endothelial isozyme in endothelial cells); Homo sapiens [Fish 2006]
- epididymis (NADPH-diaphorase activity is found in the midpiece of the spermatozoa tail and epithelial cells of all intratesticular and excurrent ducts analyzed, except for nonciliated cells of the efferent ductules. Immunostaining shows cell-specific localization in the efferent ductules and region- and cell-specific localization in the epididymal duct); Felis catus [Liman 2016]
- eyestalk; Portunus trituberculatus [Li 2016]
- foot; Stramonita haemastoma [Cioni 2012]
- forebrain (synaptosomal fraction); Rattus norvegicus [Knowles 1990b]
- ganglion; Helix pomatia, Lymnaea stagnalis [Nacsa 2015]
- ganglion (coeliac ganglia); Rattus norvegicus [Seckler 2020]
- ganglion (subesophageal and prothoracic); Triatoma infestans [Settembrini 2007]
- gill; Portunus trituberculatus [Li 2016]
- glioblastoma cell (cell line A-172, american type); Homo sapiens [McMillan 2000]
- hair follicle; Mus musculus [Dooley 2008]
- heart; Rattus norvegicus, Portunus trituberculatus [Calderon-Cortes 2006, Li 2016]
- heart (eNOS); Oreochromis mossambicus x niloticus [Wang 2007a]
- HEK-293T cell; Homo sapiens [Lemaire 2006]
- hemocyte (highest expression in hemocytes, followed by the tissues of hepatopancreas, brain and intestine. Relatively low transcriptional levels are detected in the tissues of eyestalk, gill, heart and muscle); Portunus trituberculatus [Li 2016]
- hepatocyte; Rattus norvegicus [Wei 2005]
- hepatocyte (isoform II); Mus musculus, Homo sapiens, Rattus norvegicus [Foerstermann 1994]
- hepatopancreas; Portunus trituberculatus [Li 2016]
- hippocampus; Felis catus, Mus musculus, Rattus norvegicus [Cote 1996, Langnaese 2007]
- HUVEC cell; Homo sapiens [Fish 2005, Schmidt 2008, Chennoufi 2019]
- hypothalamus; Felis catus, Rattus norvegicus [Cote 1996, Heesch 2009]
- hypothalamus (estradiol regulates the nitrergic system in the supraoptic and paraventricular hypothalamic nuclei under acute osmotic stress conditions, but the effects specifically depend on the anatomical subregions and different estrogen receptors); Rattus norvegicus [Grassi 2013]
- hypothalamus (neurons of several nuclei of the hypothalamus, such as the arcuate nucleus (ARC) and paraventricular nucleus (PVN)); Rattus norvegicus [Hristov 2019]
- intestine; Portunus trituberculatus [Li 2016]
- kidney; Rattus norvegicus, Ovis aries [Calderon-Cortes 2006, Sullivan 2008, Elyaderani 2012]
- kidney (anterior, iNOS); Oreochromis mossambicus x niloticus [Wang 2007a]
- kidney (macula densa cells, isoform I); Homo sapiens, Rattus norvegicus, Sus scrofa [Foerstermann 1994]
- kidney (renal cortex); Rattus norvegicus [Conrad 2002]
- laterodorsal tegmental nucleus; Mus musculus, Rattus norvegicus [Langnaese 2007]
- leaf (leaf extract); Nicotiana tabacum [Chandok 2003]
- liver; Rattus norvegicus, Mus musculus, Homo sapiens [Knowles 1990a, Foerstermann 1994, Lacza 2001, Lacza 2003, Calderon-Cortes 2006, Nishida 2008, Ghafourifar 2008]
- liver (inducible isoform); Homo sapiens [Gerber 1997]
- liver (temporal expression of hepatic iNOS in liver cirrhosis, induced in rats by chronic bile duct ligation, overview); Rattus norvegicus [Wei 2005]
- longitudinal buccal nerve; Holothuria arguinensis [Marquet 2020]
- lung; Rattus norvegicus, Homo sapiens, Mus musculus [Knowles 1990a, Brindicci 2009, Dooley 2008]
- lymphocyte (constitutive expression of full length nitric oxide synthase isoforms. Lymphocytes express more inducible nitric oxide synthase transcripts and protein than neuronal nitric oxide synthase and endothelial nitric oxide synthase); Homo sapiens [Saluja 2011]
- macrophage; Mus musculus, Rattus norvegicus, Bos taurus, Homo sapiens [Pufahl 1992, Hevel 1992, White 1992, Hecker 1991, Hevel 1991, Yui 1991a, Yui 1991b, Stuehr 1991b, McMillan 2000, Foerstermann 1994, Richards 1996, Reif 1995, Ghosh 2006]
- macrophage (Ca2+-independent form); Mus musculus [Xie 1992, Stuehr 1991a]
- macrophage (NOS2); Mammalia [Wu 2009]
- macrophage (RAW 264.7 cells); Mus musculus [McMillan 2000, Siddhanta 1996, Rusche 1998, Baek 1993, Ghosh 1995, Reif 1995, Abu-Soud 1995]
- macrophage (alveolar); Bos taurus [Widdison 2007]
- macrophage (bone marrow-derived); Mus musculus [Huang 2008]
- macrophage (cytokine-activated); Mus musculus, Rattus norvegicus [Stuehr 1992, Xie 1992, McMillan 2000]
- macrophage (iNOS); Oreochromis mossambicus x niloticus [Wang 2007a]
- macrophage (iNOS is the predominant isozyme in macrophages); Rattus norvegicus [Kim 2008]
- macrophage (in liver, lung, kidney, isoform II); Mus musculus, Homo sapiens, Rattus norvegicus [Foerstermann 1994]
- macrophage (inducible enzyme); Homo sapiens, Rattus norvegicus [Marchal 2005]
- mast cell (isozyme NOS1); Homo sapiens [Chen 2007]
- medulla oblongata (NADPH-diaphorase is found in large and small neurons in the sensory, autonomic, and motor nuclei. In contrast to NADPH-diaphorase, nitric oxide synthase in the corresponding nuclei is always present in smaller quantities of mainly smaller neurons. In some nuclei (the nucleus ambiguus, the nucleus of the hypoglossal nerve) containing large numbers of NADPH-diaphorase-positive neurons, nitric oxide synthase immunoreactive cells are particularly rare); Rattus norvegicus [Chertok 2014]
- melanocyte; Homo sapiens [Rouaud 2014]
- mesencephalon; Felis catus [Cote 1996]
- mesothelium; Holothuria arguinensis [Marquet 2020]
- microglial cell line; Homo sapiens [Aquilano 2008]
- monocyte (constitutive expression of full length nitric oxide synthase isoforms. Isolated monocytes express more endothelial nitric oxide synthase transcript and protein as compared to neuronal nitric oxide synthase and inducible nitric oxide synthase); Homo sapiens [Saluja 2011]
- muscle; Portunus trituberculatus [Li 2016]
- myometrium (three isoforms of nitric oxide synthase are mainly localized in the uterine luminal and glandular epithelium and myometrium, and the intensity of immunostaining for inducible nitric oxide synthase and endothelial nitric oxide synthase increases gradually with temporal development of the postnatal uterus. The total nitric oxide synthase and inducible nitric oxide synthase activities are significantly increased at postnatal days 21 and 35. Although constitutive nitric oxide synthase activity is increased at postnatal day 21, it decreases subsequently at postnatal day 35. Inducible nitric oxide synthase protein expression is significantly increased at postnatal days 21 and 35); Sus scrofa [Li 2013a]
- neocortex (type I neurons are generated during early corticogenesis, whereas type II cells are produced over a wide prenatal time window persisting until birth. Type II nitrinergic neurons may undergo a period of development/differentiation, for over 1 month, before being NADPH-diaphorase reactive); Cavia porcellus [Liu 2015]
- neostriatum; Felis catus [Cote 1996]
- nerve (isozyme NOS1); Homo sapiens [Chen 2007]
- nerve (strong histohemical labelling in sensory fibre branches of segmental nerves and in each of the sensory longitudinal axon bundles of ventral nerve cord ganglia. NADPH-diaphorase positive central sensory cells can be identified from among which the putative tactile receptors are characterized by constant, strong staining); Lumbricus terrestris, Eisenia fetida [Solt 2016]
- nerve ring (high expression); Stramonita haemastoma [Cioni 2012]
- nervous system (constitutive expression of Ca22+/calmodulin-dependent neuronal nitric oxide synthase in the central and peripheral nervous system); Stramonita haemastoma [Cioni 2012]

References:
[Knowles 1990a] Knowles, R.G.; Merrett, M.; Salter, M.; Moncada, S. Differential induction of brain, lung and liver nitric oxide synthase by endotoxin in the rat (1990), Biochem. J., 270, 833-836.
[Stuehr 1992] Stuehr, D.J.; Ikeda-Saito, M. Spectral characterization of brain and macrophage nitric oxide synthases. Cytochrome P-450-like hemeproteins that contain a flavin semiquinone radical (1992), J. Biol. Chem., 267, 20547-20550.
[Pufahl 1992] Pufahl, R.A.; Nanjappan, P.G.; Woodard, R.W.; Marletta, M.A. Mechanistic probes of N-hydroxylation of L-arginine by the inducible nitric oxide synthase from murine macrophages (1992), Biochemistry, 31, 6822-6828.
[Klatt 1992a] Klatt, P.; Heinzel, B.; Mayer, B.; Ambach, E.; Werner-Felmayer, G.; Wachter, H.; Werner, E.R. Stimulation of human nitric oxide synthase by tetrahydrobiopterin and selective binding of the cofactor (1992), FEBS Lett., 305, 160-162.
[Hevel 1992] Hevel, J.M.; Marletta, M.A. Macrophage nitric oxide synthase: relationship between enzyme-bound tetrahydrobiopterin and synthase activity (1992), Biochemistry, 31, 7160-7165.
[Schmidt 1992] Schmidt, H.H.H.W.; Smith, R.M.; Nakane, M.; Murad, F. Ca2+/calmodulin-dependent NO synthase type I: a biopteroflavoprotein with Ca2+/calmodulin-independent diaphorase and reductase activities (1992), Biochemistry, 31, 3243-3249.
[Bush 1992] Bush, P.A.; Gonzalez, N.E.; Griscavage, J.M.; Ignarro, L.J. Nitric oxide synthase from cerebellum catalyzes the formation of equimolar quantities of nitric oxide and citrulline from L-arginine (1992), Biochem. Biophys. Res. Commun., 185, 960-966.
[White 1992] White, K.A.; Marletta, M.A. Nitric oxide synthase is a cytochrome P-450 type hemoprotein (1992), Biochemistry, 31, 6627-6631.
[Klatt 1992b] Klatt, P.; Heinzel, B.; John, M.; Kastner, M.; Böhme, E.; Mayer, B. Ca2+/calmodulin-dependent cytochrome c reductase activity of brain nitric oxide synthase (1992), J. Biol. Chem., 267, 11374-11378.
[Xie 1992] Xie, Q.W.; Hearn, J.C.; Calaycay, J.; Mumford, R.A.; Swiderek, K.M.; Lee, T.D.; Ding, A.; Troso, T.; Nathan, C. Cloning and characterization of inducible nitric oxide synthase from mouse macrophages (1992), Science, 256, 225-228.
[Stuehr 1991a] Stuehr, D.J.; Cho, H.J.; Kwon, N.S.; Weise, M.F.; Nathan, C.F. Purification and characterization of the cytokine-induced macrophage nitric oxide synthase: an FAD- and FMN-containing flavoprotein (1991), Proc. Natl. Acad. Sci. USA, 88, 7773-7777.
[Hiki 1992] Hiki, K.; Hattori, R.; Kawai, C.; Yui, Y. Purification of insoluble nitric oxide synthase from rat cerebellum (1992), J. Biochem., 111, 556-558.
[Ohshima 1992] Ohshima, H.; Oguchi, S.; Adachi, H.; Iida, S.; Suzuki, H.; Sugimura, T.; Esumi, H. Purification of nitric oxide synthase from bovine brain: immunological characterization and tissue distribution (1992), Biochem. Biophys. Res. Commun., 183, 238-244.
[Hecker 1991] Hecker, M.; Walsh, D.T.; Vane, J.R. On the substrate specificity of nitric oxide synthase (1991), FEBS Lett., 294, 221-224.
[Hevel 1991] Hevel, J.M.; White, K.A.; Marletta, M.A. Purification of the inducible murine macrophage nitric oxide synthase. Identification as a flavoprotein (1991), J. Biol. Chem., 266, 22789-22791.
[Yui 1991a] Yui, Y.; Hattori, R.; Kosuga, K.; Eizawa, H.;Hiki, K.; Kawai, C. Purification of nitric oxide synthase from rat macrophages (1991), J. Biol. Chem., 266, 12544-12547.
[Yui 1991b] Yui, Y.; Hattori, R.; Kosuga, K.; Eizawa, H.;Hiki, K.; Ohkawa, S.; Ohnishi, K.; Terao, S.; Kawai, C. Calmodulin-independent nitric oxide synthase from rat polymorphonuclear neutrophils (1991), J. Biol. Chem., 266, 3369-3371.
[Stuehr 1991b] Stuehr, D.J.; Fasehun, O.A.; Kwon, N.S.; Gross, S.S.; Gonzalez, J.A.; Levi, R.; Nathan, C.F. Inhibition of macrophage and endothelial cell nitric oxide synthase by diphenyleneiodonium and its analogs (1991), FASEB J., 5, 98-103.
[Knowles 1990b] Knowles, R.G.; Palacios, M.; Palmer, R.M.J.; Moncada, S. Kinetic characteristics of nitric oxide synthase from rat brain (1990), Biochem. J., 269, 207-210.
[Mayer 1990] Mayer, B.; John, M.; Böhme, E. Purification of a Ca2+/calmodulin-dependent nitric oxide synthase from porcine cerebellum. Cofactor-role of tetrahydrobiopterin (1990), FEBS Lett., 277, 215-219.
[Werner-Felmayer 1993] Werner-Felmayer, G.; Werner, E.R.; Fuchs, D.; Hausen, A.; Mayer, B.; Reibnegger, G.; Weiss, G.; Wachter, H. Calcium/calmodulin-dependent nitric oxide synthase activity in the human cervix carcinoma cell line ME-180 (1993), Biochem. J., 289, 357-361.
[Leber 1999] Leber, A.; Hemmens, B.; Klosch, B.; Goessler, W.; Raber, G.; Mayer, B.; Schmidt, K. Characterization of recombinant human endothelial nitric-oxide synthase purified from the yeast Pichia pastoris (1999), J. Biol. Chem., 274, 37658-37664.
[Xia 1998] Xia, Y.; Tsai, A.L.; Berka, V.; Zweier, J.L. Superoxide generation from endothelial nitric-oxide synthase. A Ca2+/calmodulin-dependent and tetrahydrobiopterin regulatory process (1998), J. Biol. Chem., 273, 25804-25808.
[McMillan 2000] McMillan, K.; Adler, M.; Auld, D.S.; Baldwin, J.J.; Blasko, E.; Browne, L.J.; Chelsky, D.; Davey, D.; Dolle, R.E.; Eagen, K.A.; Erickson, S.; Feldman, R.I.; Glaser, C.B.; Mallari, C.; Morrissey, M.M.; Ohlmeyer, M.H.J.; Pan, G.; Parkinson, J.F.; Phillips, G.B.; Polokoff, M.A.; Sigal, N.H.; Vergona, R.; Whitlow, M.; Young, T.A.; Devlin, J.J Allosteric inhibitors of inducible nitric oxide synthase dimerization discovered via combinatorial chemistry (2000), Proc. Natl. Acad. Sci. USA, 97, 1506-1511.
[Campos 1995] Campos, K.L.; Giovanelli, J.; Kaufman, S. Characteristics of the nitric oxide synthase-catalyzed conversion of arginine to N-hydroxyarginine, the first oxygenation step in the enzymic synthesis of nitric oxide (1995), J. Biol. Chem., 270, 1721-1728.
[Siddhanta 1996] Siddhanta, U.; Wu, C.; Abu-Soud, H.M.; Zhang, J.; Ghosh, D.K.; Stuehr, D.J. Heme iron reduction and catalysis by a nitric oxide synthase heterodimer containing one reductase and two oxygenase domains (1996), J. Biol. Chem., 271, 7309-7312.
[Rusche 1998] Rusche, K.M.; Spiering, M.M.; Marletta, M.A. Reactions catalyzed by tetrahydrobiopterin-free nitric oxide synthase (1998), Biochemistry, 37, 15503-15512.
[Baek 1993] Baek, K.J.; Thiel, B.A.; Lucas, S.; Stuehr, D.J. Macrophage nitric oxide synthase subunits. Purification, characterization, and role of prosthetic groups and substrate in regulating their association into a dimeric enzyme (1993), J. Biol. Chem., 268, 21120-21129.
[Cote 1996] Cote, J.F.; Roberge, A.G. Nitric oxide synthase in cat brain: cofactors - enzyme-substrate interaction (1996), Free Radic. Biol. Med., 21, 109-115.
[Ghosh 1995] Ghosh, D.K.; Stuehr, D.J. Macrophage NO synthase: characterization of isolated oxygenase and reductase domains reveals a head-to-head subunit interaction (1995), Biochemistry, 34, 801-807.
[Foerstermann 1994] Foerstermann, U.; Closs, E.I.; Pollock, J.S.; Nakane, M.; Schwarz, P.; Gath, I.; Kleinert, H. Nitric oxide synthase isoenzymes. Characterization, purification, molecular cloning, and functions (1994), Hypertension, 23, 1121-1131.
[Mittal 1994] Mittal, C.K.; Jadhav, A.L. Calcium-dependent inhibition of constitutive nitric oxide synthase (1994), Biochem. Biophys. Res. Commun., 203, 8-15.
[Wever 1997] Wever, R.M.F.; Van Dam, T.; Van Rijn, H.J.M.; De Groot, F.; Rabelink, T.J. Tetrahydrobiopterin regulates superoxide and nitric oxide generation by recombinant endothelial nitric oxide synthase (1997), Biochem. Biophys. Res. Commun., 237, 340-344.
[Conrad 2002] Conrad, K.P.; Powers, R.W.; Davis, A.K.; Novak, J. Citrulline is not the major product using the standard NOS activity assay on renal cortical homogenates (2002), Am. J. Physiol., 282, R303-R310.
[Garcia-Pascual 1996] Garcia-Pascual, A.; Costa, G.; Labadia, A.; Persson, K.; Triguero, D. Characterization of nitric oxide synthase activity in sheep urinary tract: functional implications (1996), Br. J. Pharmacol., 118, 905-914.
[Sheng 1996] Sheng, H.; Ignarro, L.J. Biochemical and immunohistochemical characterization of nitric oxide synthase in the rat retina (1996), Pharm. Res., 33, 29-34.
[Richards 1996] Richards, M.K.; Clague, M.J.; Marletta, M.A. Characterization of C415 mutants of neuronal nitric oxide synthase (1996), Biochemistry, 35, 7772-7780.
[Wolff 1994] Wolff, D.J.; Lubeskie, A.; Umansky, S. The inhibition of the constitutive bovine endothelial nitric oxide synthase by imidazole and indazole agents (1994), Arch. Biochem. Biophys., 314, 360-366.
[Reif 1995] Reif, D.W.; McCreedy, S.A. N-Nitro-L-arginine and N-monomethyl-L-arginine exhibit a different pattern of inactivation toward the three nitric oxide synthases (1995), Arch. Biochem. Biophys., 320, 170-176.
[Gerber 1997] Gerber, N.C.; Nishida, C.R.; de Montellano, P.R.O. Characterization of human liver inducible nitric oxide synthase expressed in Escherichia coli (1997), Arch. Biochem. Biophys., 343, 249-253.
[Abu-Soud 1995] Abu-Soud, H.M.; Loftus, M.; Stuehr, D.J. Subunit dissociation and unfolding of macrophage NO synthase: relationship between enzyme structure, prosthetic group binding, and catalytic function (1995), Biochemistry, 34, 11167-11175.
[Lacza 2001] Lacza, Z.; Puskar, M.; Figueroa, J.P.; Zhang, J.; Rajapakse, N.; Busija, D.W. Mitochondrial nitric oxide synthase is constitutively active and is functionally upregulated in hypoxia (2001), Free Radic. Biol. Med., 31, 1609-1615.
[Presta 1997] Presta, A.; Liu, J.; Sessa, W.C.; Stuehr, D.J. Substrate binding and calmodulin binding to endothelial nitric oxide synthase coregulate its enzymic activity (1997), Nitric Oxide, 1, 74-87.
[Ingledew 2005] Ingledew, W.J.; Smith, S.M.; Gao, Y.T.; Jones, R.J.; Salerno, J.C.; Rich, P.R. Ligand, cofactor, and residue vibrations in the catalytic site of endothelial nitric oxide synthase (2005), Biochemistry, 44, 4238-4246.
[Chandok 2003] Chandok, M.R.; Ytterberg, A.J.; van Wijk, K.J.; Klessig, D.F. The pathogen-inducible nitric oxide synthase (iNOS) in plants is a variant of the P protein of the glycine decarboxylase complex (2003), Cell, 113, 469-482.
[Lacza 2003] Lacza, Z.; Snipes, J.A.; Zhang, J.; Horvath, E.M.; Figueroa, J.P.; Szabo, C.; Busija, D.W. Mitochondrial nitric oxide synthase is not eNOS, nNOS or iNOS (2003), Free Radic. Biol. Med., 35, 1217-1228.
[Bodnarova 2005] Bodnarova, M.; Martasek, P.; Moroz, L.L. Calcium/calmodulin-dependent nitric oxide synthase activity in the CNS of Aplysia californica: biochemical characterization and link to cGMP pathways (2005), J. Inorg. Biochem., 99, 922-928.
[Golser 2003] Golser, R.; Gorren, A.C.; Mayer, B.; Schmidt, K. Functional characterization of Glu298Asp mutant human endothelial nitric oxide synthase purified from a yeast expression system (2003), Nitric Oxide, 8, 7-14.
[Calderon-Cortes 2006] Calderon-Cortes, E.; Clemente-Guerrero, M.; Sierra-Campos, E.; Cortes-Rojo, C.; Gaona-Zamudio, F.J.; Villalobos-Molina, R.; Saavedra-Molina, A. Functional characterization of brain mitochondrial nitric oxide synthase during hypertension and aging (2006), Amino Acids, 30, 73-80.
[Marchal 2005] Marchal, S.; Gorren, A.C.; Andersson, K.K.; Lange, R. Hunting oxygen complexes of nitric oxide synthase at low temperature and high pressure (2005), Biochem. Biophys. Res. Commun., 338, 529-535.
[Fish 2006] Fish, J.E.; Marsden, P.A. Endothelial nitric oxide synthase: insight into cell-specific gene regulation in the vascular endothelium (2006), Cell. Mol. Life Sci., 63, 144-162.
[Lemaire 2006] Lemaire, J.F.; McPherson, P.S. Binding of Vac14 to neuronal nitric oxide synthase: characterisation of a new internal PDZ-recognition motif (2006), FEBS Lett., 580, 6948-6954.
[Chen 2007] Chen, K.; Popel, A.S. Vascular and perivascular nitric oxide release and transport: Biochemical pathways of neuronal nitric oxide synthase (NOS1) and endothelial nitric oxide synthase (NOS3) (2007), Free Radic. Biol. Med., 42, 811-822.
[Fish 2005] Fish, J.E.; Matouk, C.C.; Rachlis, A.; Lin, S.; Tai, S.C.; DAbreo, C.; Marsden, P.A. The expression of endothelial nitric-oxide synthase is controlled by a cell-specific histone code (2005), J. Biol. Chem., 280, 24824-24838.
[Ghosh 2006] Ghosh, D.K.; Holliday, M.A.; Thomas, C.; Weinberg, J.B.; Smith, S.M.; Salerno, J.C. Nitric-oxide synthase output state. Design and properties of nitric-oxide synthase oxygenase/FMN domain constructs (2006), J. Biol. Chem., 281, 14173-14183.
[Ishii 2006] Ishii, H.; Shibuya, K.; Ohta, Y.; Mukai, H.; Uchino, S.; Takata, N.; Rose, J.A.; Kawato, S. Enhancement of nitric oxide production by association of nitric oxide synthase with N-methyl-D-aspartate receptors via postsynaptic density 95 in genetically engineered Chinese hamster ovary cells: real-time fluorescence imaging using nitric oxide sensiti (2006), J. Neurochem., 96, 1531-1539.
[Wei 2005] Wei, C.L.; Hon, W.M.; Lee, K.H.; Khoo, H.E. Temporal expression of hepatic inducible nitric oxide synthase in liver cirrhosis (2005), World J. Gastroenterol., 11, 362-367.
[Krieglstein 2007] Krieglstein, C.F.; Anthoni, C.; Cerwinka, W.H.; Stokes, K.Y.; Russell, J.; Grisham, M.B.; Granger, D.N. Role of blood- and tissue-associated inducible nitric-oxide synthase in colonic inflammation (2007), Am. J. Pathol., 170, 490-496.
[Tiso 2007] Tiso, M.; Tejero, J.; Panda, K.; Aulak, K.S.; Stuehr, D.J. Versatile regulation of neuronal nitric oxide synthase by specific regions of its C-terminal tail (2007), Biochemistry, 46, 14418-14428.
[Settembrini 2007] Settembrini, B.P.; Coronel, M.F.; Nowicki, S.; Nighorn, A.J.; Villar, M.J. Distribution and characterization of nitric oxide synthase in the nervous system of Triatoma infestans (Insecta: Heteroptera) (2007), Cell Tissue Res., 328, 421-430.
[Langnaese 2007] Langnaese, K.; Richter, K.; Smalla, K.H.; Krauss, M.; Thomas, U.; Wolf, G.; Laube, G. Splice-isoform specific immunolocalization of neuronal nitric oxide synthase in mouse and rat brain reveals that the PDZ-complex-building nNOSalpha beta-finger is largely exposed to antibodies (2007), Dev. Neurobiol., 67, 422-437.
[Wang 2007a] Wang, W.S.; Hung, S.W.; Lin, Y.H.; Tu, C.Y.; Wong, M.L.; Chiou, S.H.; Shieh, M.T. Purification and localization of nitric oxide synthases from hybrid tilapia (Nile tilapia x Mozambique tilapia) (2007), J. Aquat. Anim. Health, 19, 168-178.
[Huang 2008] Huang, D.; Cai, D.T.; Chua, R.Y.; Kemeny, D.M.; Wong, S.H. Nitric-oxide synthase 2 interacts with CD74 and inhibits its cleavage by caspase during dendritic cell development (2008), J. Biol. Chem., 283, 1713-1722.
[Ilagan 2008] Ilagan, R.P.; Tiso, M.; Konas, D.W.; Hemann, C.; Durra, D.; Hille, R.; Stuehr, D.J. Differences in a conformational equilibrium distinguish catalysis by the endothelial and neuronal nitric-oxide synthase flavoproteins (2008), J. Biol. Chem., 283, 19603-19615.
[Widdison 2007] Widdison, S.; Ashley, G.R.; Howard, C.J.; Coffey, T.J. Characterisation of bovine inducible nitric oxide synthase (2007), Vet. Immunol. Immunopathol., 117, 302-309.
[Brindicci 2009] Brindicci, C.; Kharitonov, S.A.; Ito, M.; Elliott, M.W.; Hogg, J.C.; Barnes, P.J.; Ito, K. Nitric oxide synthase isoenzyme expression and activity in peripheral lungs of COPD patients (2009), Am. J. Respir. Crit. Care Med., 181, 21-30.
[Kim 2008] Kim, J.; Park, H.; Myung-Hyun, J.; Han, S.H.; Chung, H.; Lee, J.S.; Park, J.S.; Yoon, M.Y. The effects of anthrax lethal factor on the macrophage proteome: potential activity on nitric oxide synthases (2008), Arch. Biochem. Biophys., 472, 58-64.
[Mikula 2009] Mikula, I.; Durocher, S.; Martasek, P.; Mutus, B.; Slama-Schwok, A. Isoform-specific differences in the nitrite reductase activity of nitric oxide synthases under hypoxia (2009), Biochem. J., 418, 673-682.
[Heesch 2009] Heesch, C.M.; Zheng, H.; Foley, C.M.; Mueller, P.J.; Hasser, E.M.; Patel, K.P. Nitric oxide synthase activity and expression are decreased in the paraventricular nucleus of pregnant rats (2009), Brain Res., 1251, 140-150.
[Sullivan 2008] Sullivan, J.; Smart, E.; Pollock, D.; Pollock, J. Influence of salt on subcellular localization of nitric oxide synthase activity and expression in the renal inner medulla (2008), Clin. Exp. Pharmacol. Physiol., 35, 120-125.
[Schmidt 2008] Schmidt, A.; Bilgasem, S.; Lorkowski, S.; Vischer, P.; Voelker, W.; Breithardt, G.; Siegel, G.; Buddecke, E. Exogenous nitric oxide regulates activity and synthesis of vascular endothelial nitric oxide synthase (2008), Eur. J. Clin. Invest., 38, 476-485.
[Nishida 2008] Nishida, C.R.; Ortiz de Montellano, P.R. Reductive heme-dependent activation of the n-oxide prodrug AQ4N by nitric oxide synthase (2008), J. Med. Chem., 51, 5118-5120.
[Ghafourifar 2008] Ghafourifar, P.; Parihar, M.S.; Nazarewicz, R.; Zenebe, W.J.; Parihar, A. Detection assays for determination of mitochondrial nitric oxide synthase activity; advantages and limitations (2008), Methods Enzymol., 440, 317-334.
[Aquilano 2008] Aquilano, K.; Baldelli, S.; Rotilio, G.; Ciriolo, M.R. Role of nitric oxide synthases in Parkinsons disease: a review on the antioxidant and anti-inflammatory activity of polyphenols (2008), Neurochem. Res., 33, 2416-2426.
[Serfozo 2008] Serfozo, Z.; Kiss, P.; Kukor, Z.; Lontay, B.; Palatka, K.; Varga, V.; Erdodi, F.; Elekes, K. Thyroid hormones affect the level and activity of nitric oxide synthase in rat cerebral cortex during postnatal development (2008), Neurochem. Res., 33, 569-578.
[Rosa 2008] Rosa, S.C.; Judas, F.; Lopes, M.C.; Mendes, A.F. Nitric oxide synthase isoforms and NF-kappaB activity in normal and osteoarthritic human chondrocytes: regulation by inducible nitric oxide (2008), Nitric Oxide, 19, 276-283.
[Jin 2009] Jin, B.Y.; Sartoretto, J.L.; Gladyshev, V.N.; Michel, T. Endothelial nitric oxide synthase negatively regulates hydrogen peroxide-stimulated AMP-activated protein kinase in endothelial cells (2009), Proc. Natl. Acad. Sci. USA, 106, 17343-17348.
[Dooley 2008] Dooley, A.; Low, S.Y.; Holmes, A.; Kidane, A.G.; Abraham, D.J.; Black, C.M.; Bruckdorfer, K.R. Nitric oxide synthase expression and activity in the tight-skin mouse model of fibrosis (2008), Rheumatology, 47, 272-280.
[Wu 2009] Wu, G.; Bazer, F.W.; Davis, T.A.; Kim, S.W.; Li, P.; Marc Rhoads, J.; Carey Satterfield, M.; Smith, S.B.; Spencer, T.E.; Yin, Y. Arginine metabolism and nutrition in growth, health and disease (2009), Amino Acids, 37, 153-168.
[Li 2013a] Li, Y.; Zhou, X.; Wei, Q.W.; Huang, R.H.; Shi, F.X. Cell-specific expression and immunolocalization of nitric oxide synthase isoforms and soluble guanylyl cyclase alpha and beta subunits in postnatal porcine uteri (2013), Acta Histochem., 116, 466-473.
[Elyaderani 2012] Elyaderani, M.; Askar, A.; Rostami, M.; Aberomand, M.; Kheirollah, A. In vitro kinetic study of purified nitric oxide synthase from sheep kidney (2012), Biochem. Cell. Arch., 12, 169-174.
[Saluja 2011] Saluja, R.; Jyoti, A.; Chatterjee, M.; Habib, S.; Verma, A.; Mitra, K.; Barthwal, M.K.; Bajpai, V.K.; Dikshit, M. Molecular and biochemical characterization of nitric oxide synthase isoforms and their intracellular distribution in human peripheral blood mononuclear cells (2011), Biochim. Biophys. Acta, 1813, 1700-1707.
[Cioni 2012] Cioni, C.; Di Patti, M.C.; Venturini, G.; Modica, M.V.; Scarpa, F.; Oliverio, M.; Toni, M. Cellular, biochemical, and molecular characterization of nitric oxide synthase expressed in the nervous system of the prosobranch Stramonita haemastoma (Gastropoda, Neogastropoda) (2012), J. Comp. Neurol., 520, 364-383.
[Solt 2016] Solt, Z.; Zsombok, A.; Pollak, E.; Molnar, L. NADPH-diaphorase histochemistry selectively stains peripheral and central sensory structures of lumbricid earhworms (2016), Acta Biol. Hung., 67, 364-372 .
[Liu 2015] Liu, C.; Yang, Y.; Hu, X.; Li, J.; Zhang, X.; Cai, Y.; Li, Z.; Yan, X. Ontogenesis of NADPH-diaphorase positive neurons in guinea pig neocortex (2015), Front. Neuroanat., 9, 1-12 .
[Hinova-Palova 2014] Hinova-Palova, D.; Edelstein, L.; Landzhov, B.; Minkov, M.; Malinova, L.; Hristov, S.; Denaro, F.; Alexandrov, A.; Kiriakova, T.; Brainova, I.; Paloff, A.; Ovtscharoff, W. Topographical distribution and morphology of NADPH-diaphorase-stained neurons in the human claustrum (2014), Front. Syst. Neurosci., 8, 96 .
[Nacsa 2015] Nacsa, K.; Elekes, K.; Serfozo, Z. Ultrastructural localization of NADPH diaphorase and nitric oxide synthase in the neuropils of the snail CNS (2015), Micron, 75, 58-66 .
[Liman 2016] Liman, N.; Alan, E. Region-specific localization of NOS isoforms and NADPH-diaphorase activity in the intratesticular and excurrent duct systems of adult domestic cats (Felis catus) (2016), Microsci. Res. Technol., 79, 192-208 .
[Chertok 2014] Chertok, V.; Kotsyuba, A. Distribution of NADPH-diaphorase and neuronal NO synthase in the nuclei of the medulla oblongata in rats (2014), Neurosci. Behav. Physiol., 44, 909-913 .
[Grassi 2013] Grassi, D.; Lagunas, N.; Amorin, M.; Pinos, H.; Panzica, G.C.; Garcia-Segura, L.M.; Collado, P. Estrogenic regulation of NADPH-diaphorase in the supraoptic and paraventricular nuclei under acute osmotic stress (2013), Neuroscience, 248, 127-135 .
[Li 2016] Li, M.; Wang, J.; Song, S.; Li, C. Molecular characterization of a novel nitric oxide synthase gene from Portunus trituberculatus and the roles of NO/O2(-)- generating and antioxidant systems in host immune responses to Hematodinium (2016), Fish Shellfish Immunol., 52, 263-277 .
[Rouaud 2014] Rouaud, F.; Romero-Perez, M.; Wang, H.; Lobnysheva, I.; Ramassamy, B.; Henry, E.; Tauc, P.; Giacchero, D.; Boucher, J.L.; Deprez, E.; Rocchi, S.; Slama-Schwok, A. Regulation of NADPH-dependent nitric oxide and reactive oxygen species signalling in endothelial and melanoma cells by a photoactive NADPH analogue (2014), Oncotarget, 5, 10650-10664 .
[Hristov 2019] Hristov, M.; Landzhov, B.; Yakimova, K. Increased NADPH-diaphorase reactivity in the hypothalamic paraventricular nucleus and tanycytes following systemic administration of leptin in rats (2019), Acta Histochem., 121, 690-694 .
[Chennoufi 2019] Chennoufi, R.; Cabrie, A.; Nguyen, N.H.; Bogliotti, N.; Simon, F.; Cinquin, B.; Tauc, P.; Boucher, J.L.; Slama-Schwok, A.; Xie, J.; Deprez, E. Light-induced formation of NO in endothelial cells by photoactivatable NADPH analogues targeting nitric-oxide synthase (2019), Biochim. Biophys. Acta, 1863, 1127-1137 .
[Yan 2021] Yan, T.; Kong, Y.; Fan, W.; Kang, J.; Chen, H.; He, H.; Huang, F. Expression of nitric oxide synthases in rat odontoblasts and the role of nitric oxide in odontoblastic differentiation of rat dental papilla cells (2021), Dev. Growth Differ., 63, 354-371 .
[Freire 2020] Freire, M.A.M.; Lima, R.R.; Nascimento, P.C.; Gomes-Leal, W.; Pereira, A. Effects of methylmercury on the pattern of NADPH diaphorase expression and astrocytic activation in the rat (2020), Ecotoxicol. Environ. Saf., 201, 110799 .
[Marquet 2020] Marquet, N.; Canario, A.; Power, D. Localization and distribution of nitric oxide synthase and other neuronal markers in the podia of Holothuria arguinensis (2020), Invertebr. Biol., 139, e12298 .
[Guerby 2021] Guerby, P.; Tasta, O.; Swiader, A.; Pont, F.; Bujold, E.; Parant, O.; Vayssiere, C.; Salvayre, R.; Negre-Salvayre, A. Role of oxidative stress in the dysfunction of the placental endothelial nitric oxide synthase in preeclampsia (2021), Redox Biol., 40, 101861 .
[Seckler 2020] Seckler, J.M.; Shen, J.; Lewis, T.H.J.; Abdulameer, M.A.; Zaman, K.; Palmer, L.A.; Bates, J.N.; Jenkins, M.W.; Lewis, S.J. NADPH diaphorase detects S-nitrosylated proteins in aldehyde-treated biological tissues (2020), Sci. Rep., 10, 21088 .